MNXR184574: protein N-terminal monomethyltransferase

Reaction: S-adenosyl-L-homocysteine = S-adenosyl-L-methionine + N-terminal-XPK
Not balanced or not checked.
EC numbers: 2.1.1.299 (protein N-terminal monomethyltransferase)

The same reaction in each source database:
- ModelSEED rxn42376: S-Adenosyl-L-methionine + N-terminal-XPK = S-Adenosyl-homocysteine + H+
